Category: Carcinoma of Male Breast
Organism: Homo sapiens
Source: DisGeNet, disease

Members (4):
1. AR, CHEK2, RAD51B, TOX3